ITP(out) + UTP(in) = ITP(in) + UTP(out)
Rhea reaction RHEA:73567

Participants:
- ITP [ITP(4−)] (outside): CHEBI:61402; formula C10H11N4O14P3, charge -4; SMILES O=c1[nH]cnc2c1ncn2[C@@H]1O[C@H](COP(=O)([O-])OP(=O)([O-])OP(=O)([O-])[O-])[C@@H](O)[C@H]1O
- UTP [UTP(4−)] (inside): CHEBI:46398; formula C9H11N2O15P3, charge -4; SMILES O=c1ccn([C@@H]2O[C@H](COP(=O)([O-])OP(=O)([O-])OP(=O)([O-])[O-])[C@@H](O)[C@H]2O)c(=O)[nH]1
- ITP [ITP(4−)] (inside): CHEBI:61402; formula C10H11N4O14P3, charge -4; SMILES O=c1[nH]cnc2c1ncn2[C@@H]1O[C@H](COP(=O)([O-])OP(=O)([O-])OP(=O)([O-])[O-])[C@@H](O)[C@H]1O
- UTP [UTP(4−)] (outside): CHEBI:46398; formula C9H11N2O15P3, charge -4; SMILES O=c1ccn([C@@H]2O[C@H](COP(=O)([O-])OP(=O)([O-])OP(=O)([O-])[O-])[C@@H](O)[C@H]2O)c(=O)[nH]1
Reaction SMILES (left to right): O=C1NC=NC2=C1N=CN2[C@@H]1O[C@H](COP(=O)([O-])OP(=O)([O-])OP(=O)([O-])[O-])[C@@H](O)[C@H]1O.O=C1C=CN([C@@H]2O[C@H](COP(=O)([O-])OP(=O)([O-])OP(=O)([O-])[O-])[C@@H](O)[C@H]2O)C(=O)N1>>O=C1NC=NC2=C1N=CN2[C@@H]1O[C@H](COP(=O)([O-])OP(=O)([O-])OP(=O)([O-])[O-])[C@@H](O)[C@H]1O.O=C1C=CN([C@@H]2O[C@H](COP(=O)([O-])OP(=O)([O-])OP(=O)([O-])[O-])[C@@H](O)[C@H]2O)C(=O)N1
Status: approved, transport across a membrane, chemically balanced.

Enzymes curated in Swiss-Prot (3 proteins, 3 organisms):
- Homo sapiens (Human): SLC25A33, Solute carrier family 25 member 33 (Q9BSK2; experimental; PMID:25320081)
- Bos taurus (Bovine): SLC25A33, Solute carrier family 25 member 33 (Q1LZB3; by similarity)
- Mus musculus (Mouse): Slc25a33, Solute carrier family 25 member 33 (Q3TZX3; by similarity)

Literature: PMID:25320081
